Starch degradation in Bacteroides thetaiotaomicron (strain ATCC 29148 / DSM 2079 / JCM 5827 / CCUG 10774 / NCTC 10582 / VPI-5482 / E50)

Class: Glycan degradation

Member: Neopullulanase SusA, gene susA (BT_3704), UniProt Q8A1G0, EC 3.2.1.135
  Hydrolysis of pullulan to panose (6-alpha-D-glucosylmaltose).
  Cofactors: Ca(2+)
  Location: Periplasm
Member: Glucan 1,4-alpha-glucosidase SusB, gene susB (BT_3703), UniProt G8JZS4, EC 3.2.1.3
  Hydrolysis of terminal (1->4)-linked alpha-D-glucose residues successively from non-reducing ends of the chains with release of beta-D-glucose. PMID:18981178
  Cofactors: Ca(2+)
  Location: Periplasm
Member: TonB-dependent receptor SusC, gene susC (BT_3702), UniProt Q8A1G1
  Location: Cell outer membrane; Multi-pass membrane protein
  Function: Mediates transport of starch oligosaccharides from the surface of the outer membrane to the periplasm for subsequent degradation.
Member: Starch-binding protein SusD, gene susD (BT_3701), UniProt Q8A1G2
  Location: Cell outer membrane; Lipid-anchor
  Function: Major starch-binding protein present at the surface of the cell. Mediates starch-binding before starch transport in the periplasm for degradation.
Member: Outer membrane protein SusE, gene susE (BT_3700), UniProt G8JZT0
  Location: Cell outer membrane; Lipid-anchor
  Function: Starch-binding protein present at the surface of the cell. Mediates starch-binding before starch transport in the periplasm for degradation. SusE and SusF do not constitute the major starch-binding proteins in starch degradation pathway. Has higher affinity for starch compared to SusF.
Member: Outer membrane protein SusF, gene susF (BT_3699), UniProt G8JZS6
  Location: Cell outer membrane; Lipid-anchor
  Function: Starch-binding protein present at the surface of the cell. Mediates starch-binding before starch transport in the periplasm for degradation. SusE and SusF do not constitute the major starch-binding proteins in starch degradation pathway. Has lower affinity for starch compared to SusE.
Member: Alpha-amylase SusG, gene susG (BT_3698), UniProt Q8A1G3, EC 3.2.1.1
  Endohydrolysis of (1->4)-alpha-D-glucosidic linkages in polysaccharides containing three or more (1->4)-alpha-linked D-glucose units. PMID:20159465
  Cofactors: Ca(2+)
  Location: Cell outer membrane; Lipid-anchor
